Relations of Homo sapiens (25S)-3alpha,7alpha,12alpha-trihydroxy-5beta-cholestanoyl-CoA in Recon X, through Pathway Commons
These relations were computed from reaction records, so a cited paper may support only one of the underlying steps.

(25S)-3alpha,7alpha,12alpha-trihydroxy-5beta-cholestanoyl-CoA is produced from (25R)-3alpha,7alpha,12alpha-trihydroxy-5beta-cholestan-26-oyl-CoA(4-).
(25S)-3alpha,7alpha,12alpha-trihydroxy-5beta-cholestanoyl-CoA is used to produce 3alpha,7alpha,12alpha-trihydroxy-5beta-cholest-24-en-26-oyl-CoA [PMID 8387517, 8943006]; FAD.